Curated chemical-gene interactions, Comparative Toxicogenomics Database
Organism: Rattus norvegicus

The compound results in increased expression of mRNA:
- Adipoq, Adipor1, Adipor2, Cd36, Lep, Lpl (PMID 18815186)

The compound results in decreased activity of protein:
- Parp1 (PMID 18815186)

The compound results in increased expression of protein:
- Pcna (PMID 11049868)

The compound results in decreased ADP-ribosylation of protein:
- Pparg (PMID 18815186)

The compound results in increased activity of protein:
- Pparg (PMID 18815186)

Interactions in context:
- the compound inhibits the reaction [Hydrogen Peroxide results in increased cleavage of CASP3 protein] (PMID 16505238)
- the compound inhibits the reaction [SFRP1 protein promotes the reaction [Doxorubicin results in increased cleavage of CASP3 protein]] (PMID 30377735)
- the compound inhibits the reaction [Hydrogen Peroxide results in increased cleavage of CASP9 protein] (PMID 16505238)
- the compound inhibits the reaction [Streptozocin results in increased expression of EP300 mRNA] (PMID 22228707)
- the compound inhibits the reaction [Streptozocin results in increased expression of ERCC1 mRNA] (PMID 22228707)
- the compound inhibits the reaction [Streptozocin results in increased expression of ERCC4 mRNA] (PMID 22228707)
- the compound inhibits the reaction [Streptozocin results in increased expression of FN1 mRNA] (PMID 22228707)
- the compound inhibits the reaction [Glucose results in decreased expression of MAFA mRNA] (PMID 16505238)
- the compound inhibits the reaction [Glucose results in decreased expression of MAFA protein] (PMID 16505238)
- the compound inhibits the reaction [[sodium arsenite co-treated with lead acetate co-treated with Cadmium Chloride] results in increased cleavage of PARP1 protein] (PMID 28283887)
- the compound inhibits the reaction [sodium arsenite results in increased cleavage of PARP1 protein] (PMID 28283887)
- the compound inhibits the reaction [Palmitic Acid results in decreased expression of PDX1 protein] (PMID 19513971)
- the compound inhibits the reaction [NAD results in decreased activity of PPARG protein] (PMID 18815186)
- the compound inhibits the reaction [Methylnitrosourea results in decreased expression of RELA protein modified form] (PMID 17137578)

Effects on cell and tissue processes:
- the compound inhibits the reaction [Doxorubicin results in increased apoptotic process], in Myocytes, Cardiac, Cells, Cultured (PMID 30377735)
- the compound inhibits the reaction [Hydrogen Peroxide results in increased calcium ion import], in Pancreas, Cell Line, Tumor (PMID 24646700)
- the compound inhibits the reaction [Hydrogen Peroxide results in increased cell death], in Pancreas, Cell Line, Tumor (PMID 24646700)
- the compound inhibits the reaction [Hydrogen Peroxide results in increased cell death], in PC12 Cells (PMID 15075382)
- the compound inhibits the reaction [Methyl Methanesulfonate results in increased cell death], in Hepatocytes, Cells, Cultured (PMID 8250968)
- the compound inhibits the reaction [Streptozocin results in increased cellular response to DNA damage stimulus], in Kidney (PMID 22228707)
- the compound inhibits the reaction [Streptozocin results in increased cellular response to DNA damage stimulus], in Retina (PMID 22228707)
- the compound inhibits the reaction [[Methyl Methanesulfonate results in decreased abundance of Glutathione] which results in increased membrane lipid catabolic process], in Hepatocytes, Cells, Cultured (PMID 8250968)
- the compound inhibits the reaction [Palmitic Acid results in increased negative regulation of cell population proliferation], in Insulin-Secreting Cells, Cell Line, Tumor (PMID 19513971)
- the compound results in increased negative regulation of cell population proliferation, in Insulin-Secreting Cells, Cell Line, Tumor (PMID 19513971)
- the compound inhibits the reaction [Palmitic Acid results in increased negative regulation of insulin secretion involved in cellular response to glucose stimulus], in Insulin-Secreting Cells, Cell Line, Tumor (PMID 19513971)
- the compound inhibits the reaction [Palmitic Acid results in increased positive regulation of apoptotic process], in Insulin-Secreting Cells, Cell Line, Tumor (PMID 19513971)
- the compound inhibits the reaction [N-Methylaspartate results in increased protein poly-ADP-ribosylation], in Retina (PMID 16903875)
- the compound results in decreased protein poly-ADP-ribosylation, in Heart Ventricles, Fibroblasts, Cells, Cultured (PMID 18815186)
- [the compound results in decreased protein poly-ADP-ribosylation] which results in decreased ADP-ribosylation of PPARG protein, in Heart Ventricles, Fibroblasts, Cells, Cultured (PMID 18815186)

Compound: 3-aminobenzamide (MeSH C025160)
